Organism: Escherichia coli K-12 MG1655
General function: response to stress

Gene Ontology:
Function: adenylate kinase activity; cytoplasm; nucleotide phosphorylation; protein adenylylation; protein autophosphorylation; regulation of cell motility; response to stress

Protein: Universal stress protein G (uspG, b0607, UniProt P39177)